Reaction: H2O + Dabcyl-KNSTLQSGLRKE-Edans <-> SGLRKE-Edans + Dabcyl-KNSTLQ (SABIO-RK)

SARS coronavirus: SARS coronavirus main proteinase (EC 3.4.22.69), 1a (P0C6U8), rep (P0C6X7). Source: Binding interaction of quercetin-3-beta-galactoside and its synthetic derivatives with SARS-CoV 3CL(pro): structure-activity relationship studies reveal salient pharmacophore features (PMID 17046271).
  Dabcyl-KNSTLQSGLRKE-Edans + H2O => SGLRKE-Edans + Dabcyl-KNSTLQ; inhibited by Quercetin 3-O-beta-D-galactoside
  H2O + Dabcyl-KNSTLQSGLRKE-Edans => SGLRKE-Edans + Dabcyl-KNSTLQ; inhibited by Quercetin 3-O-beta-L-fucopyranoside
  values for wildtype 3CLpro (aa 3241-3546), His-tagged, 25.0 °C: Km(Dabcyl-KNSTLQSGLRKE-Edans) 4.938e-05 M, kcat(Dabcyl-KNSTLQSGLRKE-Edans) 0.002667 s^-1, kcat/Km(Dabcyl-KNSTLQSGLRKE-Edans) 53.33 M^-1 s^-1
  values for mutant Q189A 3CLpro (aa 3241-3546), His-tagged, 25.0 °C: Km(Dabcyl-KNSTLQSGLRKE-Edans) 3.817e-05 M, kcat(Dabcyl-KNSTLQSGLRKE-Edans) 0.002333 s^-1, kcat/Km(Dabcyl-KNSTLQSGLRKE-Edans) 61.67 M^-1 s^-1
SARS coronavirus: SARS coronavirus main proteinase (EC 3.4.22.69), 1a (P0C6U8), rep (P0C6X7). Source: SARS-CoV 3CLpro inhibitory effects of quinone-methide triterpenes from Tripterygium regelii (PMID 20167482).
  H2O + Dabcyl-KNSTLQSGLRKE-Edans => SGLRKE-Edans + Dabcyl-KNSTLQ; inhibited by Tingenone
  H2O + Dabcyl-KNSTLQSGLRKE-Edans => SGLRKE-Edans + Dabcyl-KNSTLQ; inhibited by Iguesterin
  H2O + Dabcyl-KNSTLQSGLRKE-Edans => Dabcyl-KNSTLQ + SGLRKE-Edans; inhibited by Tingenone; rate law Competitive inhibition; 25 °C; Ki(Tingenone) 4e-06 ± 1e-07 M
SARS coronavirus: SARS coronavirus main proteinase (EC 3.4.22.69), 1a (P0C6U8), rep (P0C6X7). Source: Tanshinones as selective and slow-binding inhibitors for SARS-CoV cysteine proteases (PMID 22884354).
  H2O + Dabcyl-KNSTLQSGLRKE-Edans => SGLRKE-Edans + Dabcyl-KNSTLQ; inhibited by Tanshinone IIA
  Dabcyl-KNSTLQSGLRKE-Edans + H2O => SGLRKE-Edans + Dabcyl-KNSTLQ; inhibited by Tanshinone IIB
  H2O + Dabcyl-KNSTLQSGLRKE-Edans => Dabcyl-KNSTLQ + SGLRKE-Edans; inhibited by Methyl tanshinonate
  Dabcyl-KNSTLQSGLRKE-Edans + H2O => SGLRKE-Edans + Dabcyl-KNSTLQ; inhibited by Dihydrotanshinone I
  Dabcyl-KNSTLQSGLRKE-Edans + H2O => SGLRKE-Edans + Dabcyl-KNSTLQ; inhibited by Rosmariquinone
SARS coronavirus: SARS coronavirus main proteinase (EC 3.4.22.69), rep (P0C6X7), 1a (P0C6U8). Source: Binding interaction of quercetin-3-beta-galactoside and its synthetic derivatives with SARS-CoV 3CL(pro): structure-activity relationship studies reveal salient pharmacophore features (PMID 17046271).
  H2O + Dabcyl-KNSTLQSGLRKE-Edans => SGLRKE-Edans + Dabcyl-KNSTLQ; rate law Michaelis-Menten; recombinant; 25 °C; concentration(unknown compound) 1e-06 M, kcat/Km(Dabcyl-KNSTLQSGLRKE-Edans) 53.33 ± 3.333 M^-1 s^-1, kcat 0.002667 ± 0.0001667 s^-1, concentration(Dabcyl-KNSTLQSGLRKE-Edans) 5e-06 to 0.0002 M, Km(Dabcyl-KNSTLQSGLRKE-Edans) 4.938e-05 ± 5.8e-06 M
  H2O + Dabcyl-KNSTLQSGLRKE-Edans => SGLRKE-Edans + Dabcyl-KNSTLQ
  H2O + Dabcyl-KNSTLQSGLRKE-Edans => Dabcyl-KNSTLQ + SGLRKE-Edans; inhibited by Quercetin 3-O-beta-D-galactoside; rate law Competitive inhibition; recombinant; 25 °C; Ki(Quercetin 3-O-beta-D-galactoside) 3.566e-05 ± 4.57e-06 M, concentration(unknown compound) 1e-06 M, concentration(Quercetin 3-O-beta-D-galactoside) 0 to 0.0001 M, concentration(Dabcyl-KNSTLQSGLRKE-Edans) 5e-06 to 0.0001 M
  H2O + Dabcyl-KNSTLQSGLRKE-Edans => Dabcyl-KNSTLQ + SGLRKE-Edans; inhibited by Quercetin 3-O-beta-D-galactoside
  Dabcyl-KNSTLQSGLRKE-Edans + H2O => SGLRKE-Edans + Dabcyl-KNSTLQ; inhibited by Quercetin-3-O-arabinoside
  H2O + Dabcyl-KNSTLQSGLRKE-Edans => SGLRKE-Edans + Dabcyl-KNSTLQ; inhibited by Quercetin 3-O-beta-D-glucopyranoside
  H2O + Dabcyl-KNSTLQSGLRKE-Edans => Dabcyl-KNSTLQ + SGLRKE-Edans; inhibited by Quercetin 3,7-O-beta-D-digalactoside
SARS coronavirus: SARS coronavirus main proteinase (EC 3.4.22.69), rep (P0C6X7), 1a (P0C6U8). Source: SARS-CoV 3CLpro inhibitory effects of quinone-methide triterpenes from Tripterygium regelii (PMID 20167482).
  Dabcyl-KNSTLQSGLRKE-Edans + H2O => Dabcyl-KNSTLQ + SGLRKE-Edans; inhibited by Celastrol
  H2O + Dabcyl-KNSTLQSGLRKE-Edans => SGLRKE-Edans + Dabcyl-KNSTLQ; inhibited by Pristimerin
  Dabcyl-KNSTLQSGLRKE-Edans + H2O => Dabcyl-KNSTLQ + SGLRKE-Edans; inhibited by Dihydrocelastrol
  Dabcyl-KNSTLQSGLRKE-Edans + H2O => SGLRKE-Edans + Dabcyl-KNSTLQ; inhibited by Curcumin
  H2O + Dabcyl-KNSTLQSGLRKE-Edans => SGLRKE-Edans + Dabcyl-KNSTLQ; inhibited by Celastrol; rate law Competitive inhibition; 25 °C; Ki(Celastrol) 4.2e-06 ± 6e-07 M, concentration(Dabcyl-KNSTLQSGLRKE-Edans) 5e-06 to 2e-05 M, concentration(Celastrol) 0 to 2e-05 M
  H2O + Dabcyl-KNSTLQSGLRKE-Edans => SGLRKE-Edans + Dabcyl-KNSTLQ; inhibited by Pristimerin; rate law Competitive inhibition; 25 °C; concentration(Pristimerin) 0 to 2e-05 M, Ki(Pristimerin) 3.1e-06 ± 0 M, concentration(Dabcyl-KNSTLQSGLRKE-Edans) 5e-06 to 2e-05 M
  H2O + Dabcyl-KNSTLQSGLRKE-Edans => SGLRKE-Edans + Dabcyl-KNSTLQ; inhibited by Iguesterin; rate law Competitive inhibition; 25 °C; concentration(Dabcyl-KNSTLQSGLRKE-Edans) 5e-06 to 2e-05 M, concentration(Iguesterin) 0 to 4e-06 M, Ki(Iguesterin) 8e-07 ± 2e-07 M
SARS coronavirus: SARS coronavirus main proteinase (EC 3.4.22.69), rep (P0C6X7), 1a (P0C6U8). Source: Tanshinones as selective and slow-binding inhibitors for SARS-CoV cysteine proteases (PMID 22884354).
  H2O + Dabcyl-KNSTLQSGLRKE-Edans => SGLRKE-Edans + Dabcyl-KNSTLQ; inhibited by Cryptotanshinone
  Dabcyl-KNSTLQSGLRKE-Edans + H2O => SGLRKE-Edans + Dabcyl-KNSTLQ; inhibited by Tanshinone I